Organism: Homo sapiens
Source: CORUM
Purification: affinity chromatography technology
Reference: PMID 12070135

Subunits (3):
- ITGA4 (integrin subunit alpha 4): Integrin alpha-4
- ITGB1 (integrin subunit beta 1): Integrin beta-1
- JAM2 (junctional adhesion molecule 2): Junctional adhesion molecule B

Complex: ITGA4-ITGB1-JAM2 complex
Synonyms: integrin complex
Functions: cell adhesion
